MNXR184668: reaction in the MetaNetX namespace

Reaction: 6alpha-hydroxycastasterone (MNXM1372035) + Flavin (MNXM729101) + H2O (WATER) = Reduced flavin (MNXM728242) + 6-deoxocastasterone (MNXM735210) + O2 (MNXM735438)
Not balanced or not checked.
Compounds:
- 6alpha-hydroxycastasterone (MNXM1372035; chebi:20760), C28H50O5, charge 0, SMILES CC(C)[C@H](C)[C@@H](O)[C@H](O)[C@@H](C)[C@H]1CC[C@H]2[C@@H]3C[C@H](O)[C@H]4C[C@H](O)[C@H](O)C[C@]4(C)[C@H]3CC[C@]12C
- Flavin (MNXM729101; seedM:cpd11630), C12H9N4O2*, charge 0, SMILES [*]N1C2=CC(C)=C(C)C=C2N=C2C(=O)NC(=O)N=C21
- H2O (WATER; mnx:WATER), H2O, charge 0, SMILES [H]O[H]
- Reduced flavin (MNXM728242; seedM:cpd21035), C12H11N4O2*, charge 0, SMILES [*]N1C2=CC(C)=C(C)C=C2NC2C(=O)NC(=O)N=C21
- 6-deoxocastasterone (MNXM735210; chebi:20712), C28H50O4, charge 0, SMILES CC(C)[C@H](C)[C@@H](O)[C@H](O)[C@@H](C)[C@H]1CC[C@H]2[C@@H]3CC[C@H]4C[C@H](O)[C@H](O)C[C@]4(C)[C@H]3CC[C@]12C
- O2 (MNXM735438; chebi:15379), O2, charge 0, SMILES O=O

The same reaction in each source database:
- ModelSEED rxn42548: O2 + 6-Deoxocastasterone + Reduced flavin = H2O + H+ + Flavin + 6alpha-Hydroxy-castasterone
